MNXR199055: reaction in the MetaNetX namespace

Reaction: bergomottin = bergapten
Not balanced or not checked.
Compounds:
- bergomottin (MNXM103047; chebi:70476), C21H22O4, charge 0, SMILES CC(C)=CCC/C(C)=C/COC1=C2C=COC2=CC2=C1C=CC(=O)O2
- bergapten (MNXM4481; chebi:18293), C12H8O4, charge 0, SMILES COC1=C2C=COC2=CC2=C1C=CC(=O)O2

The same reaction in each source database:
- KEGG R12882: Bergapten <=> Bergamottin
